MNXR143201: Penta-acyl LPS biosynthesis

Reaction: 3 UDP + LPS with pentaacyl lipidA + 4 ADP = UDP-N-acetyl-alpha-D-glucosamine + UDP-alpha-D-galactose + ADP-D-glycero-beta-D-manno-heptose + 3 ADP-L-glycero-beta-D-manno-heptose + UDP-alpha-D-glucose + KO-KDO-pentaacyl-lipid4
Not balanced or not checked.
Compounds:
- UDP (MNXM1102128; chebi:58223), C9H11N2O12P2, charge -3, SMILES O=C1C=CN([C@@H]2O[C@H](COP(=O)([O-])OP(=O)([O-])[O-])[C@@H](O)[C@H]2O)C(=O)N1
- LPS with pentaacyl lipidA (MNXM148332; biggM:lps_penta)
- ADP (MNXM40333; chebi:456216), C10H12N5O10P2, charge -3, SMILES NC1=NC=NC2=C1N=CN2[C@@H]1O[C@H](COP(=O)([O-])OP(=O)([O-])[O-])[C@@H](O)[C@H]1O
- UDP-N-acetyl-alpha-D-glucosamine (MNXM1104529; chebi:57705), C17H25N3O17P2, charge -2, SMILES CC(=O)N[C@H]1[C@@H](OP(=O)([O-])OP(=O)([O-])OC[C@H]2O[C@@H](N3C=CC(=O)NC3=O)[C@H](O)[C@@H]2O)O[C@H](CO)[C@@H](O)[C@@H]1O
- UDP-alpha-D-galactose (MNXM1104754; chebi:66914), C15H22N2O17P2, charge -2, SMILES O=C1C=CN([C@@H]2O[C@H](COP(=O)([O-])OP(=O)([O-])O[C@H]3O[C@H](CO)[C@H](O)[C@H](O)[C@H]3O)[C@@H](O)[C@H]2O)C(=O)N1
- ADP-D-glycero-beta-D-manno-heptose (MNXM1107947; chebi:59967), C17H25N5O16P2, charge -2, SMILES NC1=C2N=CN([C@@H]3O[C@H](COP(=O)([O-])OP(=O)([O-])O[C@@H]4O[C@H]([C@H](O)CO)[C@@H](O)[C@H](O)[C@@H]4O)[C@@H](O)[C@H]3O)C2=NC=N1
- ADP-L-glycero-beta-D-manno-heptose (MNXM1108522; chebi:61506), C17H25N5O16P2, charge -2, SMILES NC1=C2N=CN([C@@H]3O[C@H](COP(=O)([O-])OP(=O)([O-])O[C@@H]4O[C@H]([C@@H](O)CO)[C@@H](O)[C@H](O)[C@@H]4O)[C@@H](O)[C@H]3O)C2=NC=N1
- UDP-alpha-D-glucose (MNXM1364019; chebi:58885), C15H22N2O17P2, charge -2, SMILES O=C1C=CN([C@@H]2O[C@H](COP(=O)([O-])OP(=O)([O-])O[C@H]3O[C@H](CO)[C@@H](O)[C@H](O)[C@H]3O)[C@@H](O)[C@H]2O)C(=O)N1
- KO-KDO-pentaacyl-lipid4 (MNXM148303; biggM:kokdo_laur_lipid4)

The same reaction in each source database:
- BiGG LPS_YPpenta (Penta-acyl LPS biosynthesis): 4 ADP C10H12N5O10P2 + 7 H+ + 3 UDP C9H11N2O12P2 + LPS with pentaacyl lipidA = ADP-D-glycero-D-manno-heptose + 3 ADP-L-glycero-D-manno-heptose + UDP-N-acetyl-D-glucosamine + UDPglucose + UDPgalactose + KO-KDO-pentaacyl-lipid4[c]
